Possible Homo sapiens genes, matched automatically to the figure's text: CTNNB1, TAF6L, SEMA3C, FOSL2, RAC1

Caption: In HCT15-FR cells, the highly expressed KLF6 protein interacts with TAF6L, a component of the PCAF complex. This interaction leads to the recruitment of the PCAF–p300/CBP complex, which, in turn, increases the succinylation of H3K23su. The increased succinylation enhances chromatin accessibility, thereby exposing more promoter regions of the FOSL2 gene. As a result, the expression of the FOSL2 target gene SEMA3C is upregulated. This upregulation promotes the accumulation of β-catenin in the nucleus by increasing Rac1-GTP levels. Within the nucleus, β-catenin forms a complex with TCF1, leading to the upregulation of c-Myc expression and, consequently, enhancing the 5-FU resistance of colon cancer cells. Moreover, β-catenin also upregulates FOSL2 expression through a TCF1-independent pathway, creating a positive feedback loop that further strengthens the drug resistance of colon cancer cells
Paper: KLF6-mediated recruitment of the p300 complex enhances H3K23su and cooperatively upregulates SEMA3C with FOSL2 to drive 5-FU resistance in colon cancer cells. Bishu Zhang, et al. Exp Mol Med. 2025 Mar;57(3). PMC11958781, F9
Pathway figure: Mechanistic diagram illustrates that KLF6 cooperates with FOSL2 to promote H3K23su levels and enhance 5-FU resistance in HCT15-FR cells
